EC 1.21.98.5: tetraether lipid synthase

Reaction catalysed:
- 2 archaetidylglycerol + 2 AH2 + 4 S-adenosyl-L-methionine = glycerol dibiphytanyl glycerol tetraether glycerophospholipid + 4 5'-deoxyadenosine + 4 L-methionine + 2 A + 4 H(+)
- archaetidylglycerol + AH2 + 2 S-adenosyl-L-methionine = macrocyclic archaetidylglycerol + 2 5'-deoxyadenosine + 2 L-methionine + A + 2 H(+)
Other names: GDGT/MA synthase
Comments:
- This archaeal enzyme catalyzes a C-C bond formation during the biosynthesis of tetraether lipids.
- The bond is formed between the termini of two lipid tails from two glycerophospholipids to generate the macrocycle glycerol dibiphytanyl glycerol tetraether (GDGT).
- The enzyme does not distinguish whether the two lipids are connected in antiparallel or parallel geometry, resulting in formation of two forms of the product, which are known as caldarchaeol and isocaldarchaeol, respectively.
- The enzyme can also form macrocyclic archaeol phospholipids by joining the two lipid tails of a single substrate molecule.
- Even though the reaction shown here describes phospholipid substrates, the enzyme can also act on glycolipids or lipids that contains mixed types of polar head groups.
- The enzyme is a radical SAM enzyme that contains 3 [4Fe-4S] clusters and one mononuclear rubredoxin-like iron ion, each found in a separate domain.
- The enzyme uses the 5'-deoxyadenosyl radical to initiate the reaction, which involves the formation of an intermediate bond between the substrate carbon and a sulfur of one of the [4Fe-4S] clusters.
- Two radicals are needed per C-C bond formed. The source of the required additional electrons is not known.
Class: Oxidoreductases (EC 1.-.-.-) > Catalyzing the reaction X-H + Y-H = 'X-Y' (EC 1.21.-.-) > With other, known acceptors (EC 1.21.98.-)
Rhea reactions: archaetidylglycerol + AH2 + 2 S-adenosyl-L-methionine = macrocyclic archaetidylglycerol + 2 5'-deoxyadenosine + 2 L-methionine + A + 2 H(+) (RHEA:74531); 2 archaetidylglycerol + 2 AH2 + 4 S-adenosyl-L-methionine = glycerol dibiphytanyl glycerol tetraether glycerophospholipid + 4 5'-deoxyadenosine + 4 L-methionine + 2 A + 4 H(+) (RHEA:74535)
